PDGFB (platelet-derived growth factor beta polypeptide)
Signalling relations curated in SPIKE. Organism: Homo sapiens.

Member of: PDGF-AB (complex); PDGF-BB (complex); PDGF (family)
Upstream: EGR1 activates (+) PDGFB by transcription regulation [Thiel G 2002, PMID 12384981]
Interacts with: PDGFRB (IP) [PMID 16189514]; PDGFRA (IP) [PMID 16189514]; HNRNPC (IP) [PMID 16189514]; HSPG2 (IP) [PMID 16713569]; COL1A1 (IP) [PMID 16189514]; PDAP1 (IP) [PMID 16189514]